Classic view on the pathogenesis of celiac disease
Celiac Disease: Against the Grain in Gastroenterology. Julie Zhu, et al. J Can Assoc Gastroenterol. 2019 Dec;2(4):161-169. PMC6785663, F1

Classic view on the pathogenesis of celiac disease. Dietary gluten peptides increase epithelial permeability by activating zonulin signaling pathway, allowing gluten peptides to cross the epithelial barrier. Tissue transglutaminase 2 (TG2) deamidates gluten peptides, making them more attractive to HLA DQ2/DQ8 positive antigen presenting cells (APC). Activated APC turns on HLA DQ2/DQ8 restricted CD4+ T cell, which in turn produces cytokines to attract CD8+ intraepithelial lymphocytes (IEL) to attack the intestinal mucosa, resulting in tissue inflammation, enterocyte apoptosis, and villous atrophy. B cells are activated by CD4+ T cells to produce auto-immunity antibodies, including TTG antibodies, endomysial antibodies and gliadin antibodies. The role of interleukin 15 (IL 15) is essential in celiac disease pathogenesis. IL 15 promotes pro-inflammatory T cell response, cytolysis, and prolongs IEL survival.

Candidate Homo sapiens genes, from OCR of the figure and alias matching: IL15, APC, CD4, ELL
